Organism: Arabidopsis thaliana
Source: PlantGSEA

Genes (69):
ANAC087, AT4G36680, AT3G15140, AHP2, AT5G02580, emb1796, NAC103, ACC2, AT5G54100, NET3A, AT2G18330, NFXL1, TOC64-V, AT3G18280, ATPK7, AT1G03990, AT3G10190, AT3G28580, AT3G21600, AT1G13610, AT1G07500, NDB4, AT5G14580, CRF6, GMI1,
AT1G74450, AT5G56350, AT2G41730, SOT12, AT1G32860, LETM1, AT4G00600, mtHsc70-1, TTG2, AT2G04050, AT2G32020, AT2G21640, AT5G51440, AT1G28060, AT3G16660, AT2G18190, AT2G39795, AT1G23100, PYE, OTP81, TSO2, ERF71, AOX1C, NAC13, AT2G04070,
PMH1, AT1G17960, SRO5, AT3G53220, AT2G35480, APG10, AT4G36580, AT1G30160, GR-RBP3, Tic20-IV, AT2G03130, NUC-L2, AT2G42270, AT3G18510, SESA2, AT1G24090, AT5G60250, AT2G37690, PHB4

Gene set: LEE_STA1-1/WT_UP
Level significantly higher more than 2 times in sta1-1 than in the wild type (Table S3 PubmedID:16751345)
Collection: Literature
